A glycan

Properties
- Mass: 1988.8 (Asn)
- Composition: (Gal)3 (GlcNAc)5 (Man)3 (Asn)1

Name of this glycan: (Gal)3 (GlcNAc)5 (Man)3 (Asn)1
KEGG glycan G10703

References
- Wu AM. Carbohydrate structural units in glycoproteins and polysaccharides as important ligands for Gal and GalNAc reactive lectins. J Biomed Sci 10:676-88 (2003) PMID:14631106
- Townsend RR et al. Binding of N-linked bovine fetuin glycopeptides to isolated rabbit hepatocytes: Gal/GalNAc hepatic lectin discrimination between Gal beta(1,4)GlcNAc and Gal beta(1,3)GlcNAc in a triantennary structure. Biochemistry 25:5716-25 (1986) PMID:2430615
